Dimetindene H1 Antihistamine Smooth Muscle Relaxation Action Pathway (SMP0174914)

Organism: Homo sapiens
Category: Metabolite Pathway / Drug Action

Summary:
Dimetindene is a first-generation H1-antihistamine. H1-antihistamines interfere with the agonist action of histamine at the H1 receptor and are administered to attenuate inflammatory process in order to treat conditions such as allergic rhinitis, allergic conjunctivitis, and urticaria. H1-antihistamines act on H1 receptors in T-cells to inhibit the immune response, in blood vessels to constrict dilated blood vessels, and in smooth muscles of lungs and intestines to relax those muscles. H1-antihistamines interfere with the agonist action of histamine at the H1 receptor and are administered to attenuate inflammatory process in order to treat conditions such as allergic rhinitis, allergic conjunctivitis, and urticaria. H1-antihistamines act on H1 receptors in T-cells to inhibit the immune response, in blood vessels to constrict dilated blood vessels, and in smooth muscles of lungs and intestines to relax those muscles. Allergies causes blood vessel dilation which causes swelling (edema) and fluid leakage. Dimetindene also inhibits the H1 histamine receptor on bronchiole smooth muscle myocytes. This normally activates the Gq signalling cascade which activates phospholipase C which catalyzes the production of Inositol 1,4,5-trisphosphate (IP3) and Diacylglycerol (DAG). Because of the inhibition, IP3 doesn't activate the release of calcium from the sarcoplasmic reticulum, and DAG doesn't activate the release of calcium into the cytosol of the endothelial cell. This causes a low concentration of calcium in the cytosol, and it, therefore, cannot bind to calmodulin.Calcium bound calmodulin is required for the activation of myosin light chain kinase. This prevents the phosphorylation of myosin light chain 3, causing an accumulation of myosin light chain 3. This causes muscle relaxation, opening up the bronchioles in the lungs, making breathing easier.

Proteins:
Protein kinase C alpha type (PRKCA, P17252); Myosin light chain kinase, smooth muscle (MYLK, Q15746); Histamine H1 receptor (HRH1, P35367); Voltage-dependent P/Q-type calcium channel subunit alpha-1A (CACNA1A, O00555); Voltage-dependent L-type calcium channel subunit beta-1 (CACNB1, Q02641); Voltage-dependent calcium channel subunit alpha-2/delta-2 (CACNA2D2, Q9NY47); Inositol 1,4,5-trisphosphate receptor type 1 (ITPR1, Q14643); Myosin light chain 3 (MYL3, P08590); Calmodulin-1 (CALM1, P0DP23); Phospholipase; Calmodulin; Kinase

Genes in the diagram:
GNAQ, PLCB1, PPP1CB

Compounds and other labels in the diagram:
Calcium; diacylglycerol; Histamine; Inhibition; Inositol 1,4,5-trisphosphate; Magnesium; Manganese; Phosphatidylinositol 4,5-bisphosphate; Protein

References:
PMID 29126136, PMID 17139284, PMID 17016423, PMID 26499181, PMID 6385987, PMID 7925473, PMID 12508121, PMID 3417683, PMID 3357795, PMID 2789520, PMID 11118617, PMID 10760467, PMID 9628581, PMID 10198165, PMID 8575746